A KEGG ortholog group

Reactions catalysed
Acetyl-CoA + Tabtoxinine-beta-lactam <=> CoA + N1-Acetyl-tabtoxinine-beta-lactam (R10893)

Pathways
Monobactam biosynthesis (map00261)
Biosynthesis of secondary metabolites (map01110)

Name of this ortholog: acetyltransferase
KEGG ortholog K19113
Symbol: ttr
EC: 2.3.1.-

References
Wencewicz TA and Walsh CT. Pseudomonas syringae self-protection from tabtoxinine-beta-lactam by ligase TblF and acetylase Ttr. Biochemistry 51:7712-25 (2012) PMID:22994681
